Pathway: NAD(+) biosynthesis
Organism: Bradyrhizobium diazoefficiens (strain JCM 10833 / BCRC 13528 / IAM 13628 / NBRC 14792 / USDA 110)

Class: Cofactor biosynthesis

Sub-pathway: iminoaspartate from L-aspartate (dehydrogenase route)
Step 1 of 1: L-aspartate dehydrogenase, gene nadX (bll6567), UniProt Q89FY1, EC 1.4.1.21
  L-aspartate + NADP(+) + H2O = oxaloacetate + NH4(+) + NADPH + H(+) [RHEA:11784]
  L-aspartate + NAD(+) + H2O = oxaloacetate + NH4(+) + NADH + H(+) [RHEA:11788]
  Evidence for the pathway: by sequence model

Sub-pathway: nicotinate D-ribonucleotide from nicotinate
Step 1 of 1: Nicotinate phosphoribosyltransferase, gene pncB (bll2327), UniProt Q89SS3, EC 6.3.4.21
  5-phospho-alpha-D-ribose 1-diphosphate + nicotinate + ATP + H2O = nicotinate beta-D-ribonucleotide + ADP + phosphate + diphosphate [RHEA:36163]
  Evidence for the pathway: by sequence model

Sub-pathway: deamido-NAD(+) from nicotinate D-ribonucleotide
Step 1 of 1: Probable nicotinate-nucleotide adenylyltransferase, gene nadD (blr0430), UniProt Q89X84, EC 2.7.7.18
  nicotinate beta-D-ribonucleotide + ATP + H(+) = deamido-NAD(+) + diphosphate [RHEA:22860]
  Function: Catalyzes the reversible adenylation of nicotinate mononucleotide (NaMN) to nicotinic acid adenine dinucleotide (NaAD).
